BZW2 (basic leucine zipper and W2 domains 2)
Signalling relations curated in SPIKE. Organism: Homo sapiens.

- Interacts with: PSTPIP1 (Y2H) [PMID 17145710, 17353931]; BZW1 (IP) [PMID 17353931]